Relations of Homo sapiens PIK3R2 in HumanCyc, through Pathway Commons
The pairs below are inferred automatically from reactions and complexes. Any citations are for those, not for the pair itself.

PIK3R2 catalyses a step that precedes the step catalysed by INPP5E [PMID 2174051, 7624799, 7713498, 8246984, 9113989, 10358929 and 3 more]; INPP5F [PMID 9113989, 11274189].